An enzyme

Reaction:
* UDP-alpha-D-xylose + [protein with EGF-like domain]-L-serine = UDP + [protein with EGF-like domain]-3-O-(beta-D-xylosyl)-L-serine

Reactions in KEGG:
* UDP-D-xylose + [Protein]-L-serine <=> UDP + G00154 (R05925)

Substrates:
* UDP-alpha-D-xylose; [protein with EGF-like domain]-L-serine

Products:
* UDP; [protein with EGF-like domain]-3-O-(beta-D-xylosyl)-L-serine

The enzyme described above: EGF-domain serine xylosyltransferase
EC 2.4.2.63
Class: Transferases > Glycosyltransferases > Pentosyltransferases
Systematic name: UDP-alpha-D-xylose:[protein with EGF-like domain]-L-serine O-beta-xylosyltransferase (configuration-inverting)
Also called: POGLUT1 (gene name) (ambiguous); rumi (gene name) (ambiguous)

Comment:
* The enzyme, found in animals and insects, xylosylates at the serine in the C-X-S-X-P-C motif of epidermal growth factor-like (EGF-like) domains. The enzyme is bifunctional also being active with UDP-alpha-glucose as donor (EC 2.4.1.376, EGF-domain serine glucosyltransferase).

Orthologs:
* EGF-domain serine glucosyl/xylosyltransferase (POGLUT1, RUMI, K13667): human POGLUT1

History:
* EC 2.4.2.63 created 2020

References:
* Li Z et al. Structural basis of Notch O-glucosylation and O-xylosylation by mammalian protein-O-glucosyltransferase 1 (POGLUT1). Nat Commun 8:185 (2017) PMID:28775322
